Category: Gap junction
Organism: Homo sapiens
Source: UniProt location, location

Members (24):
1. CCN3, GJA1, GJA10, GJA3, GJA4, GJA5, GJA8, GJA9, GJB1, GJB2, GJB3, GJB4, GJB5, GJB6, GJB7, GJC1, GJC2, GJC3, GJD2, GJD3, GJD4, PANX3, SPECC1L, TJP1